ESCO2 (Homo sapiens): relations recorded in Comparative Toxicogenomics Database
This database curates links between chemicals and genes. Its gene-to-gene pairs are inferred by rule, often only because both genes are linked to the same chemical, so the cited papers may not show a direct effect.

ESCO2 has its expression controlled by NOG [PMID 27188386].
ESCO2 has its state changed by AQP7 [PMID 11972053, 32406909]; AQP9 [PMID 11972053, 19341753, 32406909]; AS3MT [PMID 28537708, 32406909]; CTSL [PMID 23968587, 32406909]; GSTO1 [PMID 16930657, 32406909]; PNP [PMID 12928150, 19248796, 32406909]; SLCO1B1 [PMID 16479312, 32406909].
ESCO2 is affected by (-)-demecolcine [PMID 23649840]; 2,3,7,8-tetrachlorodibenzodioxine [PMID 21632981, 32109520, 34747641]; FR900359 [PMID 37730182]; Gold [PMID 25523186]; MeIQx [PMID 20816883]; N-Nitrosopyrrolidine [PMID 32234424]; Vincristine [PMID 23649840]; aflatoxin B1 [PMID 22100608, 27153756]; all-trans-retinoic acid [PMID 18230668, 33167477]; arsenite(3-) [PMID 22959463, 32406909]; azathioprine [PMID 22623647]; benzo[a]pyrene [PMID 20064835, 20713471, 32234424]; benzo[a]pyrene diol epoxide I [PMID 26238291]; bisphenol A [PMID 29275510]; caffeine [PMID 35688186]; calcitriol [PMID 21592394]; cisplatin [PMID 27594783]; cobalt dichloride [PMID 20105288]; coumarin [PMID 35688186]; coumestrol [PMID 19167446]; cyclosporin A [PMID 20106945, 21632981, 25562108]; dicrotophos [PMID 28302478]; dioxygen [PMID 26516004]; dorsomorphin [PMID 27188386]; doxorubicin [PMID 30031762].
ESCO2 is affected by geldanamycin [PMID 26705709]; ketoconazole [PMID 36621641]; lucanthone [PMID 21148553]; methyl methanesulfonate [PMID 23649840]; nickel atom [PMID 25583101]; paracetamol [PMID 22230336, 29067470, 33387578]; perfluorononanoic acid [PMID 32588087]; perfluorooctanoic acid [PMID 36326898]; propanal [PMID 26079696]; silicon dioxide [PMID 23806026]; sodium arsenite [PMID 29301061, 32844245]; succimer [PMID 26378955]; sunitinib [PMID 31533062]; testosterone [PMID 21592394]; thimerosal [PMID 27188386]; trichostatin A [PMID 24935251, 26272509, 27188386]; urethane [PMID 28818685]; valproic acid [PMID 28001369]; vorinostat [PMID 27188386]; zoledronic acid [PMID 20977926].
ESCO2 is in a complex with G3BP1.